Relations of Homo sapiens BORCS5 in Comparative Toxicogenomics Database, through Pathway Commons
Gene-to-gene relations here were derived automatically, often by joining two papers through a shared chemical. They need not mean that one gene acts on the other.

BORCS5 has its expression controlled by INS [PMID 28628672].
BORCS5 is affected by 3-isobutyl-1-methyl-7H-xanthine [PMID 28628672]; 4,4'-sulfonyldiphenol [PMID 28628672]; FR900359 [PMID 37730182]; N(alpha)-methyl-L-tryptophan [PMID 31054353]; acrylamide [PMID 32763439]; aflatoxin B1 [PMID 27153756]; bisphenol A [PMID 30816183, 31715268, 32528016]; bisphenol F [PMID 28628672]; caffeine [PMID 35688186]; copper(II) sulfate [PMID 19549813]; cyclosporin A [PMID 25562108]; dexamethasone [PMID 28628672]; doxorubicin [PMID 29803840]; indometacin [PMID 28628672]; phenobarbital [PMID 19159669]; testosterone [PMID 33359661]; valproic acid [PMID 21427059, 29154799].